# BMPR1B
Organism: Homo sapiens
Protein name: Bone morphogenetic protein receptor type-1B

Ligands in cell-cell communication lists:
1. BMP2 (Bone morphogenetic protein 2): listed by Baccin 2019 (via LIANA), CellCall (via LIANA), CellTalkDB, ConnectomeDB2025, EMBRACE (via LIANA), Guide to Pharmacology (via LIANA), HPMR (via LIANA), LRdb, NicheNet v1, NicheNet v2, OmniPath ligrecextra, Pavlicev 2017, Qiao 2014, Ramilowski 2015, connectomeDB2020, iTALK; secreted ligand; literature supported; stimulation; PMID 7811286, 15621726, 12700180, 9872992, 15064755, 10712517, 19735544, 19956691, 21702718, 9748228, 19229295, 18070108
2. BMP4 (Bone morphogenetic protein 4): listed by Baccin 2019 (via LIANA), CellCall (via LIANA), CellTalkDB, ConnectomeDB2025, EMBRACE (via LIANA), Guide to Pharmacology (via LIANA), LRdb, NicheNet v1, NicheNet v2, OmniPath ligrecextra, Pavlicev 2017, Qiao 2014, Ramilowski 2015, Raredon 2019, connectomeDB2020, iTALK; secreted ligand; inferred from the human pair; literature supported; stimulation; BMP; PMID 8006002, 15621726, 11282024, 8702914, 7811286
3. BMP10 (Bone morphogenetic protein 10): listed by Baccin 2019 (via LIANA), CellTalkDB, Cellinker (via LIANA), ConnectomeDB2025, EMBRACE (via LIANA), Guide to Pharmacology (via LIANA), LIANA consensus, LRdb, NicheNet v1, NicheNet v2, OmniPath ligrecextra, Pavlicev 2017, Ramilowski 2015, connectomeDB2020, iTALK; secreted ligand; literature supported; stimulation; PMID 15621726, 16049014, 31127068
4. BMP6 (Bone morphogenetic protein 6): listed by Baccin 2019 (via LIANA), CellCall (via LIANA), CellTalkDB, ConnectomeDB2025, EMBRACE (via LIANA), Guide to Pharmacology (via LIANA), LRdb, NicheNet v1, NicheNet v2, OmniPath ligrecextra, Pavlicev 2017, Ramilowski 2015, Raredon 2019, connectomeDB2020, iTALK; secreted ligand; inferred from the human pair; literature supported; stimulation; BMP; PMID 10504300, 15621726, 11401330
5. BMP7 (Bone morphogenetic protein 7): listed by Baccin 2019 (via LIANA), CellCall (via LIANA), CellTalkDB, ConnectomeDB2025, EMBRACE (via LIANA), Guide to Pharmacology (via LIANA), LRdb, NicheNet v1, NicheNet v2, OmniPath ligrecextra, Pavlicev 2017, Qiao 2014, Ramilowski 2015, connectomeDB2020, iTALK; secreted ligand; literature supported; stimulation; PMID 15621726, 10631182, 8605097, 19735544, 8006002, 18070108
6. GDF5 (Growth/differentiation factor 5): listed by Baccin 2019 (via LIANA), CellCall (via LIANA), CellTalkDB, ConnectomeDB2025, EMBRACE (via LIANA), HPMR (via LIANA), LRdb, NicheNet v1, NicheNet v2, OmniPath ligrecextra, Qiao 2014, Ramilowski 2015, connectomeDB2020, iTALK; secreted ligand; literature supported; stimulation; PMID 11282024, 8702914, 15569154, 19735544, 19956691, 15890363, 19229295, 16127465, 9525338
7. GDF9 (Growth/differentiation factor 9): listed by Baccin 2019 (via LIANA), CellTalkDB, Cellinker (via LIANA), EMBRACE (via LIANA), Guide to Pharmacology (via LIANA), LIANA consensus, LRdb, NicheNet v1, NicheNet v2, OmniPath ligrecextra, Qiao 2014, Ramilowski 2015, connectomeDB2020, iTALK; secreted ligand; literature supported; predicted; stimulation; PMID 12135884
8. GDF6 (Growth/differentiation factor 6): listed by Baccin 2019 (via LIANA), CellCall (via LIANA), CellTalkDB, ConnectomeDB2025, EMBRACE (via LIANA), LRdb, NicheNet v1, NicheNet v2, OmniPath ligrecextra, Qiao 2014, Ramilowski 2015, connectomeDB2020, iTALK; secreted ligand; literature supported; predicted; PMID 9525338, 16049014, 21702718
9. BMP15 (Bone morphogenetic protein 15): listed by Baccin 2019 (via LIANA), CellTalkDB, ConnectomeDB2025, LRdb, NicheNet v1, NicheNet v2, OmniPath ligrecextra, Pavlicev 2017, Qiao 2014, Ramilowski 2015, connectomeDB2020, iTALK; secreted ligand; literature supported; stimulation; PMID 15621726, 12044914, 12419820, 22294741
10. BMP5 (Bone morphogenetic protein 5): listed by CellCall (via LIANA), CellTalkDB, EMBRACE (via LIANA), Guide to Pharmacology (via LIANA), LRdb, NicheNet v1, NicheNet v2, OmniPath ligrecextra, Pavlicev 2017, Ramilowski 2015, iTALK; putative; stimulation; PMID 32196115, 15621726
11. BMP3 (Bone morphogenetic protein 3): listed by CellTalkDB, Cellinker (via LIANA), EMBRACE (via LIANA), LIANA consensus, NicheNet v1, NicheNet v2, OmniPath ligrecextra, Pavlicev 2017, Ramilowski 2015, iTALK; putative; PMID 11263666, 15621726, 13678778
12. BMP8B (Bone morphogenetic protein 8B): listed by CellCall (via LIANA), CellTalkDB, Guide to Pharmacology (via LIANA), LRdb, NicheNet v1, NicheNet v2, OmniPath ligrecextra, Pavlicev 2017, Ramilowski 2015, iTALK; putative; stimulation; PMID 32196115, 15621726
13. FST (Follistatin): listed by CellTalkDB, EMBRACE (via LIANA), LIANA consensus, LRdb, NicheNet v2, OmniPath ligrecextra, Ramilowski 2015, iTALK; putative; PMID 32196115
14. RGMA (Repulsive guidance molecule A): listed by CellTalkDB, EMBRACE (via LIANA), LIANA consensus, LRdb, NicheNet v2, OmniPath ligrecextra, Ramilowski 2015, iTALK; putative; PMID 32196115
15. RGMB (Repulsive guidance molecule B): listed by CellTalkDB, EMBRACE (via LIANA), LIANA consensus, LRdb, OmniPath ligrecextra, Ramilowski 2015, iTALK; putative; PMID 32196115
16. BMP8A (Bone morphogenetic protein 8A): listed by CellCall (via LIANA), CellTalkDB, Guide to Pharmacology (via LIANA), LRdb, NicheNet v2, OmniPath ligrecextra; stimulation; PMID 15621726
17. AMH (Anti-Muellerian hormone): listed by CellCall (via LIANA), Cellinker (via LIANA), Guide to Pharmacology (via LIANA), NicheNet v2, OmniPath ligrecextra; stimulation; PMID 11420127
18. GDF11 (Growth/differentiation factor 11): listed by CellTalkDB, LIANA consensus, LRdb, NicheNet v2, OmniPath ligrecextra; PMID 32196115
19. GDF7 (Growth/differentiation factor 7): listed by ConnectomeDB2025, Guide to Pharmacology (via LIANA), NicheNet v2, OmniPath ligrecextra; stimulation; PMID 16049014, 21702718
20. BMP1 (Bone morphogenetic protein 1): listed by CellTalkDB, LIANA consensus, NicheNet v2; PMID 15621726
21. UBA52 (Ubiquitin-ribosomal protein eL40 fusion protein): listed by LRdb, OmniPath ligrecextra, iTALK; PMID 15761153
22. GDF1 (Embryonic growth/differentiation factor 1): listed by Guide to Pharmacology (via LIANA), OmniPath ligrecextra; stimulation
23. GDF10 (Growth/differentiation factor 10): listed by Guide to Pharmacology (via LIANA), OmniPath ligrecextra; stimulation
24. GDF2 (Growth/differentiation factor 2): listed by Guide to Pharmacology (via LIANA), OmniPath ligrecextra; stimulation
25. GDF3 (Growth/differentiation factor 3): listed by Guide to Pharmacology (via LIANA), OmniPath ligrecextra; stimulation
26. APP (Amyloid-beta precursor protein): listed by NicheNet v1; predicted
27. NOG (Noggin): listed by NicheNet v2